# Methionyl-tRNA synthetase, mitochondrial (MSM1, YGR171C, UniProt P22438); also called Methionine--tRNA ligase, MetRS

Organism: Saccharomyces cerevisiae S288C
EC: 6.1.1.10
Location: Mitochondrion matrix
General function: Involved in nucleotide binding
Specific function: ATP + L-methionine + tRNA(Met) = AMP + diphosphate + L-methionyl-tRNA(Met)

## Reactions
Adenosine triphosphate + tRNA(Met) + Selenomethionine => Adenosine monophosphate + Pyrophosphate + Selenomethionyl-tRNA(Met)
L-Methionine + tRNA(Met) + Adenosine triphosphate => Adenosine monophosphate + Pyrophosphate + Met-tRNA(Met)

## Pathways
Selenocompound metabolism (PW002472); Selenocompound metabolism (ec00450)

## Metabolites
Adenosine monophosphate; Adenosine triphosphate; Pyrophosphate; L-Methionine; Selenomethionine

## Gene Ontology
Component: cell part; intracellular part; cytoplasm
Function: ligase activity; binding; nucleoside binding; purine nucleoside binding; methionine-tRNA ligase activity; adenyl nucleotide binding; adenyl ribonucleotide binding; ATP binding; ligase activity, forming carbon-oxygen bonds; ligase activity, forming aminoacyl-tRNA and related compounds; catalytic activity; aminoacyl-tRNA ligase activity; nucleotide binding
Process: RNA metabolic process; ncRNA metabolic process; tRNA metabolic process; biosynthetic process; tRNA aminoacylation; tRNA aminoacylation for protein translation; macromolecule biosynthetic process; cellular macromolecule biosynthetic process; translation; methionyl-tRNA aminoacylation; metabolic process; cellular macromolecule metabolic process; macromolecule metabolic process

## References
PMID 2645139, PMID 9169869, PMID 14562106